Candidate Homo sapiens genes, from OCR of the figure and alias matching: EGF, CXCR4, DKK1
Candidate Mus musculus genes, from OCR of the figure and alias matching: Egf, Cxcr4, Dkk1

Caption: Postulated signaling pathways affecting endothelial progenitor cells (EPCs). CXCR4, C-X-C chemokine receptor type 4; Dkk1, dickkopf WNT signaling pathway inhibitor 1; ECFCs, endothelial colony-forming cells; EGF, epidermal growth factor; SDF-1, stromal cell-derived factor 1; VEGF, vascular endothelial growth factor; WNT, wingless-type mouse mammary tumor virus integration site family.
Paper: The State of Art of Regenerative Therapy in Cardiovascular Ischemic Disease: Biology, Signaling Pathways, and Epigenetics of Endothelial Progenitor Cells. Fabio Perrotta, et al. Cells. 2020 Aug;9(8):1886. PMC7465688, F1
Pathway figure: Postulated signaling pathways affecting endothelial progenitor cells (EPCs)
